Type: protein
Organism: Homo sapiens

Targets:
1. [this protein] is a component of Glycine cleavage system (complex). PMID 16051266
2. [this protein] is a component of OGDC (complex). PMID 15953811
3. [this protein] is a component of PDH (complex). PMID 20160912

Regulator: DLD
Identifier: P09622
Protein name: Dihydrolipoyl dehydrogenase, mitochondrial